Nr5a1: innate immunity interactions
Curated in InnateDB. Organism: Mus musculus.

Nr5a1 interacts with Ctnnb1 (physical association). anti bait coimmunoprecipitation, adrenocortical carcinoma cell, PMID 12861022
Nr5a1 physically interacts with Ctnnb1 (physical interaction). coimmunoprecipitation, gonadotrophic cell, PMID 17244763
Nr5a1 physically interacts with Lhb (physical interaction; Lhb dna). chromatin immunoprecipitation assays, gonadotrophic cell, PMID 17244763